Import of proteins into the mitochondrion

Organism: Plasmodium falciparum 3D7
Source: Malaria Parasite Metabolic Pathways (MPMP)

Proteins in the map:
- Cpn10: PF3D7_1215300 (10 kDa chaperonin)
- Cpn20: PF3D7_1333000 (20 kDa chaperonin)
- GrpE: PF3D7_1124700 (GrpE protein homolog, mitochondrial, putative)
- Hep1: PF3D7_1420300 (DNL-type zinc finger protein; hsp70-escort protein 1)
- Hsp70: PF3D7_0818900 (PfHsp70-1)
- Hsp70: PF3D7_0831700 (PfHsp70-x)
- Hsp70: PF3D7_1134000 (PfHsp70-3)
- Imp1: PF3D7_1320400 (type I signal peptidase)
- MIP: PF3D7_1337000 (mitochondrial intermediate peptidase, putative)
- MPP: PF3D7_0523100 (cytochrome b-c1 complex subunit 2, putative)
- MPP: PF3D7_0933600 (cytochrome b-c1 complex subunit 1, putative)
- Oxa: PF3D7_0828400 (mitochondrial inner membrane protein OXA1, putative)
- protein mpv17: PF3D7_0502200 (protein mpv17, putative)
- Sdh3: PF3D7_0611100 (succinate dehydrogenase subunit 3, putative)
- TIM10: PF3D7_1208600 (mitochondrial import inner membrane translocase subunit TIM10, putative)
- TIM10/ddp family zinc finger protein, putative: PF3D7_0502900
- TIM13: PF3D7_1242900 (mitochondrial import inner membrane translocase subunit TIM13, putative)
- TIM14: PF3D7_0724400 (mitochondrial import inner membrane translocase subunit TIM14, putative)
- TIM16: PF3D7_0513500 (mitochondrial import inner membrane translocase subunit TIM16, putative)
- TIM17: PF3D7_1434700 (mitochondrial import inner membrane translocase subunit TIM17, putative)
- TIM18: PF3D7_1420300 (DNL-type zinc finger protein; hsp70-escort protein 1)
- TIM22: PF3D7_0627400 (mitochondrial import inner membrane translocase subunit TIM22, putative)
- TIM23: PF3D7_1356200 (mitochondrial import inner membrane translocase subunit TIM23, putative)
- TIM44: PF3D7_1125400 (mitochondrial import inner membrane translocase subunit TIM44, putative)
- TIM50: PF3D7_0726900 (mitochondrial import inner membrane translocase subunit TIM50, putative)
- TIM8: PF3D7_1421500 (mitochondrial import inner membrane translocase subunit TIM8, putative)
- TIM9: PF3D7_1368600 (mitochondrial import inner membrane translocase subunit TIM9, putative)
- TMEM65: PF3D7_1145600 (TMEM65 domain-containing protein, putative)
- TOM22: PF3D7_0524700 (mitochondrial import receptor subunit TOM22, putative)
- TOM40: PF3D7_0617000 (mitochondrial import receptor subunit TOM40, putative)
- TOM7: PF3D7_0823700 (mitochondrial import receptor subunit TOM7, putative)

Category: Physiology > Mitochondrial functions
